Measured equilibrium constants and enthalpies of enzyme-catalysed reactions
1-phospho--D-glucuronate(aq) + UTP(aq) = UDP-D-glucuronate(aq) + pyrophosphate(aq)
  Roberts R.M.; J. Biol. Chem.; 246 4995 (1971). Method: chromatography, electrophoresis, and radioactivity. Buffer: Tris (0.1 mol dm-3) + HCl.
  - K' 0.34, T 303.15 K, pH 8.2, rating C

Thermodynamics of the reactions of glucuronate-1-phosphate uridylyltransferase (EC 2.7.7.44), NIST TECRDB.